PM2.5 induced cardiac hypertrophy via CREB/GSK3b/SOS1 pathway and metabolomics alterations
PM2.5 induced cardiac hypertrophy via CREB/GSK3b/SOS1 pathway and metabolomics alterations. Kuan-Lun Li, et al. Oncotarget. 2018 Jul 20;9(56):30748-30760. PMC6089393, F9

. Muscle contraction_Nitric oxide signaling in the cardiovascular system.

Possible Homo sapiens genes, matched automatically to the figure's text: VEGFA, EDNRB, BDKRB2, ZDHHC21, NOSIP, NMT1, SP1, CAT, NMT2, ARNT, ELK1, KLF2, ESR2, ETS1, GATA4, ETS2, EPAS1, PDE3A, SP3, MEF2C, CREB1, HIF1A, MYOG, GATA2, AKAP6, CACNA1C
